# Docebenone (USAN/INN)
KEGG drug D03882

Properties:
  Formula: C21H26O3
  Exact mass: 326.1882
  Mol weight: 326.4293

Efficacy:
  Arachidonate 5-lipoxygenase inhibitor

Targets:
  ALOX5

Pathways of the targets:
  Arachidonic acid metabolism (hsa00590)

Classification:
  Target-based classification of drugs > Enzymes > Oxidoreductases (EC1) > Dioxygenases > ALOX5

Comment:
  Same as: C01349

Cross-references:
  CAS: 80809-81-0
  PubChem: 17397966
  ChEBI: 2340
  LigandBox: D03882
  NIKKAJI: J20.558C
